Candidate Homo sapiens genes, from OCR of the figure and alias matching: ETNK1, PSD, FGFR2, SELENOI, PSD2, CUX1, PC

Caption: Pathways for synthesizing aminophospholipids in C. albicans. Enzymes are named after their confirmed or predicted homologs in S. cerevisiae. The Kennedy pathway enzymes are shown in blue, and the de novo pathway proteins are shown in green. Arabidopsis thaliana serine decarboxylase (AtSDC) is shown in red. Ser, serine; Eth, ethanolamine; Cho, choline; Eth-P, phosphoethanolamine; Cho-P, phosphocholine; Etn-CDP, cytidyldiphosphate-ethanolamine; Cho-CDP, cytidyldiphosphate-choline; PS, phosphatidylserine; PE, phosphatidylethanolamine; PC, phosphatidylcholine; CDP-DAG, cytidyldiphosphate-diacylglycerol; DAG, diacylglycerol.
Paper: Candida albicans Cannot Acquire Sufficient Ethanolamine from the Host To Support Virulence in the Absence of De Novo Phosphatidylethanolamine Synthesis. Sarah E. Davis, et al. Infect Immun. 2018 Aug;86(8):e00815-17. PMC6056879, FIG 1
Pathway figure: Pathways for synthesizing aminophospholipids in C
